Afuresertib hydrochloride (USAN)
KEGG drug D10382

## Properties
Formula: C18H17Cl2FN4OS. HCl
Exact mass: 462.0251
Mol weight: 463.78

## Efficacy
Antineoplastic, AKT serine/threonine kinase inhibitor

## Targets
AKT (PKB)

## Pathways of the targets
PI3K-Akt signaling pathway (hsa04151)
Apoptosis (hsa04210)
Pathways in cancer (hsa05200)
Proteoglycans in cancer (hsa05205)

## Classification
Target-based classification of drugs > Protein kinases > Serine/threonine kinases > AGC group > AKT (PKB)

## Comment
Treatment of hematologic cancers
Chemical structure group: DG01408

## Cross-references
CAS: 1047645-82-8
PubChem: 172232475
